Regulon: SO0072 regulon
Species: Shewanella frigidimarina NCIMB 400
Database: RegPrecise 3
Biological process: Hypothetical ABC transporter
Regulator family: GntR/Others
Regulator locus tag: Sfri_3976
Regulog: SO0072 - Shewanellaceae
Regulator type: Transcription factor
Regulation mode: repressor
Size: 7 genes in 2 operons
Method: comparative genomics reconstruction; positions are relative to the first gene's start codon

Regulated operons:
- SO0072-SO0073-SO0074. Site: TGTATCAATGTATTAATACA at -34 (score 7.1). Genes: SO0072 (Sfri_3976): Transcriptional regulator, GntR family, YtrA subfamily; SO0073 (Sfri_3975): ABC transporter, ATP-binding protein; SO0074 (Sfri_3974): ABC transporter permease protein.
- PF00561-COG4555-COG1668-SO0068. Site: TGTATTAATACATTGATACA at -80 (score 7.1). Genes: PF00561 (Sfri_3977): Hydrolase, alpha/beta hydrolase fold family; COG4555 (Sfri_3978): Putative ABC-type Na+ transport system, ATPase component; COG1668 (Sfri_3979): Predicted ABC-type Na+ efflux pump, permease component; SO0068 (Sfri_3980): hypothetical protein.
